Candidate Homo sapiens genes, from OCR of the figure and alias matching: TNF, FAS, FADD, BID, APP

Caption: Extrinsic and intrinsic pathways of apoptosis. One of the major pathways for caspase activation is the extrinsic pathway. After apoptosis is initiated via death signal ligation in the cell membrane, a complex (DISC) is formed after FADD and procaspase-8 are recruited to the site. In type I cells, the DISC directly activates caspase-8; caspase-8 then activates effector caspases that go on to cleave substrates essential for survival. In type II cells, caspase-8 cleaves Bid, transforming it into the truncated and active form (tBid). tBid migrates to the mitochondria where it triggers the release of Bax/Bcl-2 and subsequently activates the intrinsic pathway. The other major apoptotic pathway for caspase activation is the intrinsic pathway. After toxic insults or DNA damage, the mitochondria releases cytochrome c, Apaf-1, and ATP into the cytosol of the cell, which lead to the formation of the apoptosome and the recruitment of procaspase-9. The apoptosome then activates procaspase-9, triggering the effector caspases and leading to the apoptotic destruction of the cell.
Paper: Inhibition of Apoptosis and Efficacy of Pan Caspase Inhibitor, Q-VD-OPh, in Models of Human Disease. Chanel LI Keoni, et al. J Cell Death. 2015;8:1-7. PMC4395138, F1
Pathway figure: Extrinsic and intrinsic pathways of apoptosis
